# Pigx, phosphatidylinositol glycan anchor biosynthesis, class X (Rattus norvegicus)

Lipid-related gene in the LIPID MAPS Proteome Database (LMP013022). Gene ID 288041. UniProt Q60GF7.

Synonyms: RGD1307289;
Alternate names: phosphatidylinositol-glycan biosynthesis class X protein; GPI-mannosyltransferase subunit;
Map Location: 11q22
Summary: This gene encodes a type I transmembrane protein in the endoplasmic reticulum (ER). The protein is an essential component of glycosylphosphatidylinositol-mannosyltransferase I, which transfers the first of the four mannoses in the GPI-anchor precursors during GPI-anchor biosynthesis. The protein is translated from a non-AUG translation initiation site. [provided by RefSeq, Jul 2008]
Function: Essential component of glycosylphosphatidylinositol- mannosyltransferase 1 which transfers the first of the 4 mannoses in the GPI-anchor precursors during GPI-anchor biosynthesis. Probably acts by stabilizing the mannosyltransferase PIGM
Pathway: Glycolipid biosynthesis; glycosylphosphatidylinositol- anchor biosynthesis.
Ptm: N-glycosylated
Similarity: Belongs to the PIGX family
Subcellular Location: Endoplasmic reticulum membrane ; Single-pass type I membrane protein .
Subunit: Interacts with PIGM.
KEGG pathways: Glycosylphosphatidylinositol(GPI)-anchor biosynthesis; Metabolic pathways
GO process: GPI anchor biosynthetic process (IEA)
GO component: endoplasmic reticulum membrane (IEA); integral component of membrane (IEA)
Domains: Glycosylphosphatidylinositol-mannosyltransferase I, PIG-X/PBN1